Protein: PHF8 (PHD finger protein 8)
Species: Homo sapiens
Database: PhosphoSitePlus regulatory sites
Protein type: DEMETHYLASE; Demethylase; EC 1.14.11.27; Nucleolus
UniProt: Q9UPP1

Modified sites with a known effect (4):
- S69 phosphorylation: CQDWFHGsCVGVEEE | domain PHD | process: cell growth, inhibited; cell differentiation, induced; transcription, induced | PMID 23518351
- S120 phosphorylation: GKPVKTGsPTFVREL | process: cell growth, inhibited; cell differentiation, induced; transcription, induced | PMID 23518351
- S854 phosphorylation: DAEYIYPsLESDDDD | function: molecular association, regulation | protein binding: TOPBP1 (induced) | PMID 33010150
- S880 phosphorylation: NSDDAPWsPKARVTP | function: molecular association, regulation; methylation | process: cell cycle regulation; transcription, induced | other binding: DNA (induced) | note: CDK2 phosphorylation of PHF8 enhances H3k9me2 demethylation | PMID 25548279
